Pathway figure: Schematic diagram to illustrate the activation of the nuclear factorKB (NFKB) pathway in the radiation-induced rescue effect (RIRE)
Paper: Radiation-induced rescue effect. Kwan Ngok Yu. J Radiat Res. 2019 Mar;60(2):163-170. PMC6430251, F1
Automatic matches of the figure's words to Homo sapiens gene names (unchecked): TRAF2, BRCA2, RELA
Automatic matches of the figure's words to Mus musculus gene names (unchecked): ras, Traf2, Brca2, Rela, Od

Caption: Schematic diagram to illustrate the activation of the nuclear factor-κB (NF-κB) pathway in the radiation-induced rescue effect (RIRE). The diagram also incorporates observations from previous research (in yellow boxes), namely, the increase in the level of cyclic adenosine monophosphate (cAMP) and the decrease in the level of ROS in irradiated cells, as well as the involvement of NO in radiation-induced bystander effects. The prototypical heterodimer with RelA (p65) and p50, which are NF-κB family members comprising, has been used for illustration. Blue dashed line: cell membrane; green dotted line: nuclear envelope; dotted arrows: multiple steps involved; IL-6: interleukin 6; IL-6RA: interleukin 6 receptor alpha; GP130: glycoprotein 130; PI3K: phosphatidylinositol 3-kinase; Akt: Protein kinase B (PKB); IKK: IκB-kinase; PKA: protein kinase A; CBP: CREB-binding protein; CREB: cAMP response element–binding protein; bcl-2: B-cell lymphoma 2 protein; IAPs: inhibitors of apoptosis protein; A20: A20 zinc finger protein; c-FLIP: cellular FLICE-like inhibitory protein; FLICE: FADD-like interleukin-1β–converting enzyme; FADD: Fas-associated protein with death domain; TRAF2: TNF receptor–associated factor 2; CtIP: C-terminal binding protein (CtBP)-interacting protein; BRCA1: breast cancer type 1 susceptibility protein; BRCA2: breast cancer type 2 susceptibility protein.
